G-proteins (Heterotrimeric guanine nucleotide-binding proteins)
Signalling relations curated in SPIKE. Organism: Homo sapiens.
G proteins (guanine nucleotide-binding proteins) are a family of proteins involved in transmitting chemical signals outside the cell, and causing changes inside the cell. They communicate signals from many hormones, neurotransmitters, and other signaling factors, Composed of an alpha, a beta, and a gamma subunit. These subunits are encoded by families of related genes

Family with members: G-beta proteins, G-alpha proteins, G-gamma proteins
Upstream: WNT-FZ activates (+) G-proteins [Katanaev 2010, PMID 21314612]
Downstream: G-proteins activates (+) PLC by physical interaction [Han 2011, PMID 21693623]